Reaction: H2O + Canavanine <-> Urea + L-Canaline (SABIO-RK)
MetaNetX Reaction: MNXR121668
MetaCyc Reaction: RXN-34

Homo sapiens: arginase (EC 3.5.3.1), ARG1 (P05089). Source: Purification and properties of arginase from human liver and erythrocytes (PMID 743206).
  Canavanine + H2O => L-Canaline + Urea; tissue liver; rate law Michaelis-Menten; pH 9.5, 37 °C; Km(Canavanine) 0.05 M, concentration(Canavanine) 0.06 M
Rattus norvegicus: arginase (EC 3.5.3.1), Arg1 (P07824). Source: Rat liver arginase: kinetic mechanism, alternate substrates, and inhibitors (PMID 8031143).
  Canavanine + H2O => L-Canaline + Urea; tissue liver; rate law Random Uni Bi; pH 9, 25 °C; kcat/Km(Canavanine) 7400 ± 800 M^-1 s^-1, Vmax 0.00255 ± 0.0001333 mol s^-1 g^-1, Km(Canavanine) 0.012 ± 0.0017 M
Tinca tinca: guanidinobutyrase (EC 3.5.3.7). Source: An arginine regulated gamma-guanidobutyrate ureahydrolase from tench liver (Tinca tinca L.) (PMID 1380333).
  Canavanine + H2O => L-Canaline + Urea; tissue liver; rate law Michaelis-Menten; pH 9.5, 30 °C; concentration(Canavanine) 0.008 to 0.25 M, Vmax 3.283e-05 mol s^-1 g^-1, Km(Canavanine) 1.67 M